KCNC2 (Homo sapiens): relations recorded in Comparative Toxicogenomics Database

KCNC2 is affected by (+)-catechin [PMID 24763279]; 4,4'-sulfonyldiphenol [PMID 31601247]; 8-Br-cAMP [PMID 22079614]; acrylamide [PMID 28959563, 32763439]; aflatoxin B1 [PMID 30157460]; benzo[a]pyrene [PMID 27901495]; benzo[e]pyrene [PMID 30157460]; lead(0) [PMID 28903495]; methapyrilene [PMID 30157460]; paracetamol [PMID 22230336]; sodium arsenite [PMID 28589171].